A KEGG ortholog group

Pathways:
  Ribosome biogenesis in eukaryotes (map03008)

Functional classification:
  KEGG Orthology (KO) > Brite Hierarchies > Protein families: genetic information processing > Ribosome biogenesis
  Ribosome biogenesis > Eukaryotic type > Pre-60S particles > GTPases

The ortholog described above: nuclear GTP-binding protein
KEGG ortholog K14537
Symbol: NUG2, GNL2

Genes in model organisms:
  Homo sapiens (human): GNL2
  Mus musculus (house mouse): Gnl2
  Drosophila melanogaster (fruit fly): Ns2
  Caenorhabditis elegans (nematode): ngp-1
  Saccharomyces cerevisiae (budding yeast): NOG2
  Arabidopsis thaliana (thale cress): AtNug2
  Rattus norvegicus (rat): Gnl2
  Danio rerio (zebrafish): gnl2
  Schizosaccharomyces pombe (fission yeast): nog2
  Oryza sativa japonica (Japanese rice): NUG2

Cross-references:
  COG: COG1161

References:
  Saveanu C et al. Nog2p, a putative GTPase associated with pre-60S subunits and required for late 60S maturation steps. EMBO J 20:6475-84 (2001) doi:10.1093/emboj/20.22.6475
